Type: protein
Organism: Homo sapiens

Targets:
[this protein] down-regulates EEF2 by phosphorylation at Thr57, Thr59. PMID 8386634, PMID 12194824, PMID 2261989
[this protein] down-regulates [this protein] by phosphorylation at Ser445. PMID 22669845

Regulator: EEF2K
Identifier: O00418
Protein name: Eukaryotic elongation factor 2 kinase